Pathway figure: Biosynthesis of N-glycoproteins in eukaryotic cells
Paper: Glycoengineering of Antibodies for Modulating Functions. Lai-Xi Wang, et al. Annu Rev Biochem. ;88:433-459. PMC6923169, F2
Automatic matches of the figure's words to Homo sapiens gene names (unchecked): ALG1, AIG1, ALG3, ALG13, ALG6, ALG10, FUT8, GALT, GAL
Automatic matches of the figure's words to Mus musculus gene names (unchecked): Alg1, Aig1, Alg2, Alg11, Alg3, Alg9, Alg12, Alg13, Alg14, Alg6, Alg8, Fut8, Galt, Gal, oh

Caption: (a) Biosynthesis of N-glycoproteins in eukaryotic cells. (b) De novo biosynthetic pathway of GDP-L-fucose in mammalian cells. Abbreviations: Alg, asparagine-linked glycosylation enzyme; CNX/CRT, calnexin/calreticulin; Dol, dolichol; Fuc, fucose; FUT8, α1,6-fucosyltransferase; FX, GDP-4-keto-6-D-deoxymannose epimerase/GDP-4-keto-6-liter-galactose reductase; G-I, α-glucosidase I; G-II, α-glucosidase II; Gal, galactose; GalT, galactosyltransferase; GDP, guanosine diphosphate; GlcNAc, N-acetylglucosamine; GMD, GDP-mannose 4,6-dehydratase; GMP, guanosine monophosphate; GnT, N-acetylglucosaminyltransferase; Man, mannose; Mns, α-mannosidase; Neu5Ac, N-acetylneuraminic acid; NXS/T, the consensus three amino acid sequence for N-glycosylation, where X is any amino acid except proline; OST, oligosaccharyltransferase; SiaT, sialyltransferase.
